# GDP-D-mannose + G13027 <=> GDP + G10737
KEGG reaction R09300

Equation:
GDP-D-mannose + G13027 <=> GDP + G10737

Pathways:
Other types of O-glycan biosynthesis (map00514)

Enzymes:
(EC 2.4.1.-)

Orthologs:
alpha 1,2-mannosyltransferase (KTR1_3, K10967): budding yeast KTR3, KRE2, KTR1
